Target: ABCB9
Organism: Homo sapiens
Identifier: Q9NP78
Protein name: ABC-type oligopeptide transporter ABCB9

Regulation collected from pathway and interaction resources:
- FOXP3 (Forkhead box protein P3) regulates transcription of ABCB9 [HTRIdb; PMID 20554955]
- HIF1A (Hypoxia-inducible factor 1-alpha) regulates transcription of ABCB9 [HTRIdb; PMID 19828020]
- TP73 (Tumor protein p73) regulates transcription of ABCB9 [HTRIdb; PMID 21245298]
- hsa-miR-31 targets the mRNA of ABCB9 [miRTarBase, ncRDeathDB; PMID 24099915]
- hsa-miR-31* targets the mRNA of ABCB9 [ncRDeathDB; PMID 24099915]

Intercellular roles and location: intracellular, receptor, transmembrane, transporter